L-isoleucine biosynthesis in Aliivibrio salmonicida (strain LFI1238) (Vibrio salmonicida (strain LFI1238))

Class: Amino-acid biosynthesis

Sub-pathway: L-isoleucine from 2-oxobutanoate
Step 2 of 4: Ketol-acid reductoisomerase (NADP(+)), gene ilvC (VSAL_I0087), UniProt B6EP33, EC 1.1.1.86
  (2R)-2,3-dihydroxy-3-methylbutanoate + NADP(+) = (2S)-2-acetolactate + NADPH + H(+) [RHEA:22068]
  (2R,3R)-2,3-dihydroxy-3-methylpentanoate + NADP(+) = (S)-2-ethyl-2-hydroxy-3-oxobutanoate + NADPH + H(+) [RHEA:13493]
  Cofactors: Mg(2+)
  Evidence for the pathway: by sequence model
